NUDT1 (nudix (nucleoside diphosphate linked moiety X)-type motif 1)
Signalling relations curated in SPIKE. Organism: Homo sapiens.

- Interacts with: MRM3 (Y2H) [PMID 17145710, 17353931]; NTHL1 (Y2H) [PMID 17145710, 17353931]